Data on one enzyme class from the literature (BRENDA) (part 1 of 2)
Reaction: ATP + UDP-N-acetyl-alpha-D-muramoyl-L-alanyl-D-glutamate + meso-2,6-diaminoheptanedioate = ADP + phosphate + UDP-N-acetyl-alpha-D-muramoyl-L-alanyl-gamma-D-glutamyl-meso-2,6-diaminoheptanedioate

Reaction and mechanism:
- ATP + UDP-N-acetyl-alpha-D-muramoyl-L-alanyl-D-glutamate + meso-2,6-diaminoheptanedioate = ADP + phosphate + UDP-N-acetyl-alpha-D-muramoyl-L-alanyl-gamma-D-glutamyl-meso-2,6-diaminoheptanedioate (Mur ligase reaction mechanism, overview); Mycobacterium leprae [Shanmugam 2012]
- ATP + UDP-N-acetyl-alpha-D-muramoyl-L-alanyl-D-glutamate + meso-2,6-diaminoheptanedioate = ADP + phosphate + UDP-N-acetyl-alpha-D-muramoyl-L-alanyl-gamma-D-glutamyl-meso-2,6-diaminoheptanedioate (acyl phosphate intermediate); Escherichia coli [Banerjee 1988]

Natural substrates and products:
- MurE is only active in the presence of its specific natural substrates UDP-N-acetylmuramoyl-L-alanine-D-glutamate, meso-2,6-diaminoheptanedioate, and ATP; Mycobacterium tuberculosis, Mycobacterium tuberculosis H37Rv [Munshi 2013]
- ATP + UDP-N-acetyl-alpha-D-muramoyl-L-alanyl-D-glutamate + meso-2,6-diaminoheptanedioate -> ADP + phosphate + UDP-N-acetyl-alpha-D-muramoyl-L-alanyl-gamma-D-glutamyl-meso-2,6-diaminoheptanedioate; Erysipelothrix rhusiopathiae [Patin 2016]
- ATP + UDP-N-acetylmuramoyl-L-alanyl-D-glutamate + meso-2,6-diaminoheptanedioate -> ADP + phosphate + UDP-N-acetylmuramoyl-L-alanyl-D-gamma-glutamyl-meso-2,6-diamino-heptanedioate; Pseudomonas aeruginosa, Escherichia coli [Azzolina 2001, Dementin 2001]
- ATP + UDP-N-acetylmuramoyl-L-alanyl-D-glutamate + meso-2,6-diaminoheptanedioate -> ADP + phosphate + UDP-N-acetylmuramoyl-L-alanyl-D-gamma-glutamyl-meso-2,6-diamino-heptanedioate (essential for optimal expression of methicillin resistance); Staphylococcus aureus [Ludovice 1998]
- ATP + UDP-N-acetylmuramoyl-L-alanyl-D-glutamate + meso-2,6-diaminoheptanedioate -> ADP + phosphate + UDP-N-acetylmuramoyl-L-alanyl-D-gamma-glutamyl-meso-2,6-diaminoheptanedioate; Mycobacterium leprae, Mycobacterium tuberculosis, Mycobacterium tuberculosis H37Rv [Shanmugam 2012, Munshi 2013]
- ATP + UDP-N-acetylmuramoyl-L-alanyl-D-glutamate + meso-2,6-diaminoheptanedioate <=> ADP + phosphate + UDP-N-acetylmuramoyl-L-alanyl-D-gamma-glutamyl-meso-2,6-diamino-heptanedioate (part of bacterial cell-wall peptidoglycan biosynthesis); Escherichia coli [Gordon 2001]
- ATP + UDP-N-MurNAc-L-Ala-D-Glu + meso-2,6-diaminoheptanedioate -> ? (catalyzes an early reaction in the biosynthesis of bacterial peptidoglycan); Escherichia coli [le Roux 1992]
- ATP + UDP-N-MurNAc-L-Ala-D-Glu + meso-2,6-diaminoheptanedioate -> ? (enzyme activity is required exclusively for cortical peptidoglycan synthesis, it is absent during vegetative growth, and is synthesized during forespore maturation); Lysinibacillus sphaericus, Lysinibacillus sphaericus 9602 [Tipper 1976]
- ATP + UDP-N-MurNAc-L-Ala-D-Glu + meso-2,6-diaminoheptanedioate -> ? (enzyme is not essential for growth); Escherichia coli [Mengin-Lecreulx 1996]
- ATP + UDP-N-MurNAc-L-Ala-D-Glu + meso-2,6-diaminoheptanedioate -> ? (the adding activity is not in excess in the cell under normal growth conditions, but their amounts appear adjusted to the requirements of peptidoglycan synthesis); Escherichia coli [Mengin-Lecreulx 1982]

Substrates and products:
- enzyme substrate specificity, overview. Poor activity with D-alanine, L-lysine, L-ornithine, L-cysteine, L-allylglycine, L-1-aminoethylphosphonic acid, L-alanine amide, L-norvaline and L-alpha-aminobutyric acid. Enzyme-ligand interaction analysis, overview; Erysipelothrix rhusiopathiae [Patin 2016]
- highly specific in adding meso-diaminopimelic acid to UDP-MurNAc-dipeptide. No substrate: L-Lys, D-Lys, m-Lys, L-Ala, D-Ala, L-Glu, D-Glu, Gly, Gly-Gly, DL-ornithine, N-acetylmuramic acid, UDP-N-acetylmuramoyl pentapeptide. ATP-hydrolysis is an absolute requirement for activity; Mycobacterium tuberculosis, Mycobacterium tuberculosis H37Rv [Basavannacharya 2010b]
- ATP + dihydrouridine-5'-diphosphate-MurNAc-L-Ala-D-Glu + meso-2,6-diaminoheptanedioate -> ADP + phosphate + dihydrouridine-5'-diphosphate-MurNAc-L-Ala-D-Glu-meso-2,6-diaminoheptanedioate; Escherichia coli [Abo-Ghalia 1985]
- ATP + MurNAc-L-Ala-D-Glu + meso-2,6-diaminoheptanedioate -> ? (relative activity wild-type: 14%); Mycobacterium tuberculosis [Basavannacharya 2010a]
- ATP + UDP-MurNAc-L-Ala-D-Glu + D-Ala-D-Ala -> ? (relative activity wild-type: 5%); Mycobacterium tuberculosis [Basavannacharya 2010a]
- ATP + UDP-MurNAc-L-Ala-D-Glu + D-allo-cystathionine -> ADP + phosphate + UDP-MurNAc-L-Ala-D-Glu-D-allo-cystathionine; Escherichia coli [Mengin-Lecreulx 1994]
- ATP + UDP-MurNAc-L-Ala-D-Glu + D-Glu -> ? (relative activity wild-type: 13%); Mycobacterium tuberculosis [Basavannacharya 2010a]
- ATP + UDP-MurNAc-L-Ala-D-Glu + D-Lys -> ? (relative activity wild-type: 9%); Mycobacterium tuberculosis [Basavannacharya 2010a]
- ATP + UDP-MurNAc-L-Ala-D-Glu + D-ornithine -> ? (relative activity wild-type: 8%); Mycobacterium tuberculosis [Basavannacharya 2010a]
- ATP + UDP-MurNAc-L-Ala-D-Glu + DL-lanthionine -> ? (relative activity wild-type: 82%); Mycobacterium tuberculosis [Basavannacharya 2010a]
- ATP + UDP-MurNAc-L-Ala-D-Glu + L-Ala -> ? (relative activity wild-type: 12%); Mycobacterium tuberculosis [Basavannacharya 2010a]
- ATP + UDP-MurNAc-L-Ala-D-Glu + L-allo-cystathionine -> ADP + phosphate + UDP-MurNAc-L-Ala-D-Glu-L-allo-cystathionine; Escherichia coli [Mengin-Lecreulx 1994]
- ATP + UDP-MurNAc-L-Ala-D-Glu + L-cystathionine -> ? (relative activity wild-type: 12%); Mycobacterium tuberculosis [Basavannacharya 2010a]
- ATP + UDP-MurNAc-L-Ala-D-Glu + L-Lys -> ? (relative activity wild-type: 7%); Mycobacterium tuberculosis [Basavannacharya 2010a]
- ATP + UDP-MurNAc-L-Ala-D-Glu + meso-2,6-diaminoheptanedioate -> ADP + phosphate + UDP-N-acetylmuramoyl-L-alanyl-D-gamma-glutamyl-meso-2,6-diaminoheptanedioate; Lysinibacillus sphaericus, Lysinibacillus sphaericus 9602, Escherichia coli, Bacillus subtilis, Bacillus subtilis 168 [Linnett 1974, Abo-Ghalia 1985, Tipper 1976, Mengin-Lecreulx 1996, Banerjee 1988, le Roux 1992, Abo-Ghalia 1988, Mengin-Lecreulx 1994, Mengin-Lecreulx 1982, Reusch 1982]
- ATP + UDP-MurNAc-L-Ala-D-Glu + meso-2,6-diaminoheptanedioate -> ADP + phosphate + UDP-N-acetylmuramoyl-L-alanyl-D-gamma-glutamyl-meso-2,6-diaminoheptanedioate (r); Bacillus cereus, Escherichia coli [Mizuno 1971, Mizuno 1968, Michaud 1990]
- ATP + UDP-MurNAc-L-Ala-D-Glu + meso-2,6-diaminoheptanedioate -> ADP + phosphate + UDP-N-acetylmuramoyl-L-alanyl-D-gamma-glutamyl-meso-2,6-diaminoheptanedioate (relative activity wild-type: 100%); Mycobacterium tuberculosis [Basavannacharya 2010a]
- ATP + UDP-MurNAc-L-Ala-D-Glu + meso-2,6-diaminoheptanedioate -> ADP + phosphate + UDP-N-acetylmuramoyl-L-alanyl-D-gamma-glutamyl-meso-2,6-diaminoheptanedioate (specific for UDP-N-MurNAc-L-Ala-D-Glu and meso-2,6-diaminoheptanedioate); Bacillus cereus [Mizuno 1971]
- ATP + UDP-MurNAc-L-Ala-D-Glu + meso-2,6-diaminoheptanedioate -> ADP + phosphate + UDP-N-acetylmuramoyl-L-alanyl-D-gamma-glutamyl-meso-2,6-diaminoheptanedioate (the threedimensional structure of MurE from Mycobacterium leprae is modeled using comparative modeling methods based on the X-ray crystal structure of MurE from Escherichia coli. The docked complexes reveal the amino acids responsible for binding the substrates. Superposition of these complex structures suggests that carboxylic acid group of UDP-Nacetyl muramoyl-glycyl-D-glutamate is positioned in proximity to gamma-phosphate of the ATP to facilitate the formation of acylphosphate intermediate. The orientation of an amino group of meso-diaminopimelic acid facilitates the nucleophilic attack to form the product); Mycobacterium leprae [Shanmugam 2012]
- ATP + UDP-MurNAc-L-Ala-D-Glu + meso-lanthionine -> ADP + phosphate + UDP-MurNAc-L-Ala-D-Glu-meso-lanthionine; Escherichia coli [Mengin-Lecreulx 1994]
- ATP + UDP-N-acetyl-alpha-D-muramoyl-glycyl-D-glutamate + L-alanine -> ADP + phosphate + UDP-N-acetyl-alpha-D-muramoyl-glycyl-gamma-D-glutamyl-L-alanine; Erysipelothrix rhusiopathiae [Patin 2016]
- ATP + UDP-N-acetyl-alpha-D-muramoyl-L-alanyl-D-glutamate + (2S,6S)-2,6-diaminoheptanedioate -> ADP + phosphate + UDP-N-acetyl-alpha-D-muramoyl-L-alanyl-(2S,6S)-2,6-diaminoheptanedioate (7.8% activity with (2S,6S)-2,6-diaminoheptanedioate compared to L-alanine); Erysipelothrix rhusiopathiae [Patin 2016]
- ATP + UDP-N-acetyl-alpha-D-muramoyl-L-alanyl-D-glutamate + beta-chloro-L-alanine -> ADP + phosphate + UDP-N-acetyl-alpha-D-muramoyl-L-alanyl-beta-chloro-L-alanine (15% activity with beta-chloro-L-alanine compared to L-alanine); Erysipelothrix rhusiopathiae [Patin 2016]
- ATP + UDP-N-acetyl-alpha-D-muramoyl-L-alanyl-D-glutamate + glycine -> ADP + phosphate + UDP-N-acetyl-alpha-D-muramoyl-L-alanyl-glycine (7% activity with glycine compared to L-alanine); Erysipelothrix rhusiopathiae [Patin 2016]
- ATP + UDP-N-acetyl-alpha-D-muramoyl-L-alanyl-D-glutamate + L-alanine -> ADP + phosphate + UDP-N-acetyl-alpha-D-muramoyl-L-alanyl-gamma-D-glutamyl-L-alanine (highest activity with L-alanine compared to the other amino acids); Erysipelothrix rhusiopathiae [Patin 2016]
- ATP + UDP-N-acetyl-alpha-D-muramoyl-L-alanyl-D-glutamate + L-diaminobutyrate -> ADP + phosphate + UDP-N-acetyl-alpha-D-muramoyl-L-alanyl-L-diaminobutyrate (7.9% activity with L-diaminobutyrate compared to L-alanine); Erysipelothrix rhusiopathiae [Patin 2016]
- ATP + UDP-N-acetyl-alpha-D-muramoyl-L-alanyl-D-glutamate + L-homoserine -> ADP + phosphate + UDP-N-acetyl-alpha-D-muramoyl-L-alanyl-L-homoserine (10% activity with L-homoserine compared to L-alanine); Erysipelothrix rhusiopathiae [Patin 2016]
- ATP + UDP-N-acetyl-alpha-D-muramoyl-L-alanyl-D-glutamate + L-propargylglycine -> ADP + phosphate + UDP-N-acetyl-alpha-D-muramoyl-L-alanyl-L-propargylglycine (20% activity with L-propargylglycine compared to L-alanine); Erysipelothrix rhusiopathiae [Patin 2016]
- ATP + UDP-N-acetyl-alpha-D-muramoyl-L-alanyl-D-glutamate + L-serine -> ADP + phosphate + UDP-N-acetyl-alpha-D-muramoyl-L-alanyl-L-serine (30% activity with L-serine compared to L-alanine); Erysipelothrix rhusiopathiae [Patin 2016]
- ATP + UDP-N-acetyl-alpha-D-muramoyl-L-alanyl-D-glutamate + L-vinylglycine -> ADP + phosphate + UDP-N-acetyl-alpha-D-muramoyl-L-alanyl-L-vinylglycine (58% activity with L-vinylglycine compared to L-alanine); Erysipelothrix rhusiopathiae [Patin 2016]
- ATP + UDP-N-acetyl-alpha-D-muramoyl-L-alanyl-D-glutamate + meso-2,6-diaminoheptanedioate -> ADP + phosphate + UDP-N-acetyl-alpha-D-muramoyl-L-alanyl-gamma-D-glutamyl-meso-2,6-diaminoheptanedioate (30% activity with meso-2,6-diaminoheptanedioate compared to L-alanine); Erysipelothrix rhusiopathiae [Patin 2016]
- ATP + UDP-N-acetyl-alpha-D-muramoyl-L-seryl-D-glutamate + L-alanine -> ADP + phosphate + UDP-N-acetyl-alpha-D-muramoyl-L-seryl-gamma-D-glutamyl-L-alanine; Erysipelothrix rhusiopathiae [Patin 2016]
- ATP + UDP-N-acetylmuramoyl-L-Ala-D-Glu + meso-diaminopimelic acid -> ADP + phosphate + UDP-N-acetylmuramoyl-L-Ala-D-Glu-meso-diaminopimelic acid; Mycobacterium tuberculosis, Mycobacterium tuberculosis H37Rv [Basavannacharya 2010b]
- ATP + UDP-N-acetylmuramoyl-L-alanyl-D-glutamate + D-lysine -> ADP + phosphate + UDP-N-acetylmuramoyl-L-alanyl-D-gamma-glutamyl-D-lysine; Thermotoga maritima, Thermotoga maritima MSB8 / DSM 3109 / ATCC 43589 [Boniface 2006]
- ATP + UDP-N-acetylmuramoyl-L-alanyl-D-glutamate + L-lysine -> ADP + phosphate + UDP-N-acetylmuramoyl-L-alanyl-D-gamma-glutamyl-L-lysine; Thermotoga maritima, Thermotoga maritima MSB8 / DSM 3109 / ATCC 43589, Staphylococcus aureus [Boniface 2006, Humljan 2006]
- ATP + UDP-N-acetylmuramoyl-L-alanyl-D-glutamate + L-ornithine -> ADP + phosphate + UDP-N-acetylmuramoyl-L-alanyl-D-gamma-glutamyl-L-ornithine; Thermotoga maritima, Thermotoga maritima MSB8 / DSM 3109 / ATCC 43589 [Boniface 2006]
- ATP + UDP-N-acetylmuramoyl-L-alanyl-D-glutamate + meso-2,6-diaminoheptanedioate -> ADP + phosphate + UDP-N-acetylmuramoyl-L-alanyl-D-gamma-glutamyl-meso-2,6-diamino-heptanedioate; Staphylococcus aureus, Escherichia coli [Ludovice 1998, Herve 2007]
- ATP + UDP-N-acetylmuramoyl-L-alanyl-D-glutamate + meso-2,6-diaminoheptanedioate <=> ADP + phosphate + UDP-N-acetylmuramoyl-L-alanyl-D-gamma-glutamyl-meso-2,6-diamino-heptanedioate; Escherichia coli [Gordon 2001]
- ATP + UDP-N-acetylmuramoyl-L-alanyl-D-glutamate + meso-diaminopimelic acid -> ADP + phosphate + UDP-N-acetylmuramoyl-L-alanyl-D-gamma-glutamyl-meso-diaminopimelic acid; Thermotoga maritima, Thermotoga maritima MSB8 / DSM 3109 / ATCC 43589 [Boniface 2006]
- GTP + UDP-MurNAc-L-Ala-D-Glu + meso-2,6-diaminoheptanedioate -> GDP + phosphate + UDP-N-acetylmuramoyl-L-alanyl-D-gamma-glutamyl-meso-2,6-diaminoheptanedioate (relative activity wild-type: 30%); Mycobacterium tuberculosis [Basavannacharya 2010a]
- UDP-N-acetylmuramoyl-L-alanyl-D-glutamate + ATP + meso-diaminopimelic acid -> ADP + phosphate + UDP-N-acetylmuramoyl-L-alanyl-D-gamma-glutamyl-meso-diaminopimelic acid; Mycobacterium tuberculosis [Guzman 2011]
- UDP-N-acetylmuramoyl-L-alanyl-D-glutamate + ATP + meso-diaminopimelic acid -> ADP + phosphate + UDP-N-acetylmuramoyl-L-alanyl-D-gamma-glutamyl-meso-diaminopimelic acid (assay at pH 8.0); Pseudomonas aeruginosa [Paradis-Bleau 2009]
- UTP + UDP-MurNAc-L-Ala-D-Glu + meso-2,6-diaminoheptanedioate -> UDP + phosphate + UDP-N-acetylmuramoyl-L-alanyl-D-gamma-glutamyl-meso-2,6-diaminoheptanedioate; Bacillus cereus [Mizuno 1968]
- UTP + UDP-MurNAc-L-Ala-D-Glu + meso-2,6-diaminoheptanedioate -> UDP + phosphate + UDP-N-acetylmuramoyl-L-alanyl-D-gamma-glutamyl-meso-2,6-diaminoheptanedioate (16% of the activity relative to ATP); Bacillus cereus [Mizuno 1971]
- UTP + UDP-MurNAc-L-Ala-D-Glu + meso-2,6-diaminoheptanedioate -> UDP + phosphate + UDP-N-acetylmuramoyl-L-alanyl-D-gamma-glutamyl-meso-2,6-diaminoheptanedioate (relative activity wild-type: 17%); Mycobacterium tuberculosis [Basavannacharya 2010a]

Cofactors:
- ATP; Mycobacterium leprae, Mycobacterium tuberculosis, Erysipelothrix rhusiopathiae [Shanmugam 2012, Munshi 2013, Patin 2016]

Metals and ions:
- Cd2+ (can partially substitute for Mg2+); Bacillus cereus [Mizuno 1971]
- Co2+ (can partially substitute for Mg2+); Bacillus cereus, Mycobacterium tuberculosis [Mizuno 1971, Munshi 2013]
- K+ (K+ or NH4+ required); Bacillus cereus [Mizuno 1971, Mizuno 1968]
- K+ (potassium phosphate increases activity); Escherichia coli [Michaud 1990]
- Mg2+; Mycobacterium tuberculosis [Basavannacharya 2010a]
- Mg2+ (15 mM for optimal activity); Thermotoga maritima [Boniface 2006]
- Mg2+ (Mg2+ or Mn2+ required); Bacillus cereus [Mizuno 1971, Mizuno 1968]
- Mg2+ (optimal concentration of Mg2+ is 10 mM); Bacillus cereus [Mizuno 1971, Mizuno 1968]
- Mg2+ (optimal concentration: 1-13 mM in endospores, 3-10 mM in vegetative cells); Bacillus subtilis [Reusch 1982]
- Mg2+ (required); Mycobacterium leprae, Mycobacterium tuberculosis, Erysipelothrix rhusiopathiae [Shanmugam 2012, Munshi 2013, Patin 2016]
- Mn2+ (Mg2+ or Mn2+ required. With Mn2+ maximal activity is found at concentrations to half that of ATP); Bacillus cereus [Mizuno 1971, Mizuno 1968]
- Mn2+ (can substitute for Mg2+); Mycobacterium tuberculosis [Munshi 2013]
- NH4+ (K+ or NH4+ required); Bacillus cereus [Mizuno 1971, Mizuno 1968]
- Zn2+ (can partially substitute for Mg2+); Bacillus cereus, Mycobacterium tuberculosis [Mizuno 1971, Munshi 2013]

Inhibitors (-):
- 1-methyl-2-[(4Z)-tetradec-4-en-1-yl]quinolin-4(1H)-one (inhibitory to enzyme and growth inhibitor of Mycobacterium tuberculosis and rapid-growing mycobacteria); Mycobacterium tuberculosis [Guzman 2011]
- 1-methyl-2-[(5Z)-tetradec-5-en-1-yl]quinolin-4(1H)-one (inhibitory to enzyme and growth inhibitor of Mycobacterium tuberculosis and rapid-growing mycobacteria); Mycobacterium tuberculosis [Guzman 2011]
- 2-[(1E)-dec-1-en-1-yl]-1-methylquinolin-4(1H)-one (inhibitory to enzyme and growth inhibitor of Mycobacterium tuberculosis and rapid-growing mycobacteria); Mycobacterium tuberculosis [Guzman 2011]
- 2-[(1E)-dodec-1-en-1-yl]-1-methylquinolin-4(1H)-one (inhibitory to enzyme and growth inhibitor of Mycobacterium tuberculosis and rapid-growing mycobacteria); Mycobacterium tuberculosis [Guzman 2011]
- 2-[(1E)-tridec-1-en-1-yl]-1-methylquinolin-4(1H)-one (inhibitory to enzyme and growth inhibitor of Mycobacterium tuberculosis and rapid-growing mycobacteria); Mycobacterium tuberculosis [Guzman 2011]
- Butylamine (500 mM, 88% inhibition); Escherichia coli [Dementin 2001]
- Butyrate (500 mM, 44% inhibition); Escherichia coli [Dementin 2001]
- ethylamine (500 mM, 73% inhibition); Escherichia coli [Dementin 2001]
- methylamine (500 mM, 80% inhibition); Escherichia coli [Dementin 2001]
- MurEP1 (time-dependent inhibition); Pseudomonas aeruginosa [Paradis-Bleau 2009]
- MurNAc(alpha-methyl)-L-Ala-D-Glu; Escherichia coli [Abo-Ghalia 1985]
- MurNAc(beta-methyl)-L-Ala-D-Glu; Escherichia coli [Abo-Ghalia 1985]
- N-([(2S)-2-[(2-naphthylsulfonyl)amino]propyl]-sulfonyl)-D-glutamic acid (60% residual activity at 1 mM); Staphylococcus aureus [Humljan 2006]
- N-([(2S)-2-[([1,1'-biphenyl]-4-yl-sulfonyl)amino]-propyl]sulfonyl)-D-glutamic acid (12% residual activity at 1 mM); Staphylococcus aureus [Humljan 2006]
- N-[((2S)-2-[[(E)-3-(1,3-benzodioxol-5-yl)-2-propenoyl]amino]propyl)sulfonyl]-D-glutamic acid (64% residual activity at 1 mM); Staphylococcus aureus [Humljan 2006]
- N-[[(2S)-2-(1,3-dioxo-1,3-dihydro-2H-isoindol-2-yl)propyl]sulfonyl]-D-glutamic acid (41% residual activity at 1 mM); Staphylococcus aureus [Humljan 2006]
- N-[[(2S)-2-([2-[2-(acetylamino)phenoxy]acetyl]-amino)propyl]sulfonyl]-D-glutamic acid (56% residual activity at 1 mM); Staphylococcus aureus [Humljan 2006]
- N-[[2-(1,3-dioxo-1,3-dihydro-2H-isoindol-2-yl)-ethyl]sulfonyl]-D-glutamic acid (1 mM); Staphylococcus aureus [Humljan 2006]
- Nalpha-Propionyl-L-Ala-2-amino-6-phosphonohexanoate; Escherichia coli [le Roux 1992]
- Nalpha-Propionyl-L-Ala-3-phosphonoacetamido-Ala; Escherichia coli [le Roux 1992]
- Nalpha-Propionyl-L-Ala-buthionine sulfoximine; Escherichia coli [le Roux 1992]
- P1-MurNAc-L-Ala-D-Glu; Escherichia coli [Abo-Ghalia 1985]
- Propionyl-L-Ala-D-Glu(CH2Cl)-OH; Escherichia coli [Abo-Ghalia 1988]
- Propionyl-L-Ala-xi-2-amino-4-phosphonobutanoate; Escherichia coli [Abo-Ghalia 1988]
- Propylamine (500 mM, 87% inhibition); Escherichia coli [Dementin 2001]
- UDP-MurNAc-L-Ala-D-Glu (above 0.4 mM); Bacillus cereus [Mizuno 1968]

IC50:
- 0.036 mM for 1-methyl-2-[(5Z)-tetradec-5-en-1-yl]quinolin-4(1H)-one (phosphate-based method, pH 8.5, 37°C); Mycobacterium tuberculosis [Guzman 2011]
- 0.052 mM for 1-methyl-2-[(4Z)-tetradec-4-en-1-yl]quinolin-4(1H)-one (phosphate-based method, pH 8.5, 37°C); Mycobacterium tuberculosis [Guzman 2011]
- 0.052 mM for 2-[(1E)-tridec-1-en-1-yl]-1-methylquinolin-4(1H)-one (phosphate-based method, pH 8.5, 37°C); Mycobacterium tuberculosis [Guzman 2011]
- 0.07 mM for 2-[(1E)-dec-1-en-1-yl]-1-methylquinolin-4(1H)-one (phosphate-based method, pH 8.5, 37°C); Mycobacterium tuberculosis [Guzman 2011]
- 0.072 mM for 2-[(1E)-dodec-1-en-1-yl]-1-methylquinolin-4(1H)-one (phosphate-based method, pH 8.5, 37°C); Mycobacterium tuberculosis [Guzman 2011]
- 0.095 mM for 1-methyl-2-[(5Z)-tetradec-5-en-1-yl]quinolin-4(1H)-one (HPLC method, pH 8.5, 37°C); Mycobacterium tuberculosis [Guzman 2011]
- 0.14 mM for 2-[(1E)-tridec-1-en-1-yl]-1-methylquinolin-4(1H)-one (HPLC method, pH 8.5, 37°C); Mycobacterium tuberculosis [Guzman 2011]
- 0.159 mM for 1-methyl-2-[(4Z)-tetradec-4-en-1-yl]quinolin-4(1H)-one (HPLC method, pH 8.5, 37°C); Mycobacterium tuberculosis [Guzman 2011]
- 0.181 mM for indol-3-ylmethyl isothiocyanate (at 37°C); Staphylococcus aureus [Humljan 2006]
- 0.187 mM for 2-[(1E)-dodec-1-en-1-yl]-1-methylquinolin-4(1H)-one (HPLC method, pH 8.5, 37°C); Mycobacterium tuberculosis [Guzman 2011]
- 0.207 mM for 2-[(1E)-dec-1-en-1-yl]-1-methylquinolin-4(1H)-one (HPLC method, pH 8.5, 37°C); Mycobacterium tuberculosis [Guzman 2011]
- 0.5 mM for MurEP1 (30 min pre-incupation); Pseudomonas aeruginosa [Paradis-Bleau 2009]
- 0.8 mM for MurEP1 (10 min pre-incubation); Pseudomonas aeruginosa [Paradis-Bleau 2009]

KM:
- 0.005 mM for UDP-MurNAc-L-Ala-D-Glu (mutant K157A, pH 8.5, 37°C, value below); Mycobacterium tuberculosis [Basavannacharya 2010a]
- 0.005 mM for UDP-MurNAc-L-Ala-D-Glu (mutant R451A, pH 8.5, 37°C); Mycobacterium tuberculosis [Basavannacharya 2010a]
- 0.007 mM for UDP-MurNAc-L-Ala-D-Glu (mutant N449D, pH 8.5, 37°C); Mycobacterium tuberculosis [Basavannacharya 2010a]
- 0.008 mM for ATP (mutant K157A, pH 8.5, 37°C); Mycobacterium tuberculosis [Basavannacharya 2010a]
- 0.012 mM for ATP (pH 7.4, 37°C); Mycobacterium tuberculosis [Basavannacharya 2010b]
- 0.012 mM for meso-2,6-diaminoheptanedioate (mutant K157A, pH 8.5, 37°C); Mycobacterium tuberculosis [Basavannacharya 2010a]
- 0.015 mM for ATP (mutant R451A, pH 8.5, 37°C); Mycobacterium tuberculosis [Basavannacharya 2010a]
- 0.016 mM for UDP-MurNAc-L-Ala-D-Glu (mutant D392A, pH 8.5, 37°C); Mycobacterium tuberculosis [Basavannacharya 2010a]
- 0.017 mM for ATP (wild-type, pH 8.5, 37°C); Mycobacterium tuberculosis [Basavannacharya 2010a]
- 0.019 mM for UDP-MurNAc-L-Ala-D-Glu (DELTA1-24 (N-terminal deletion mutant), pH 8.5, 37°C); Mycobacterium tuberculosis [Basavannacharya 2010a]
- 0.021 mM for ATP (DELTA1-24 (N-terminal deletion mutant), pH 8.5, 37°C); Mycobacterium tuberculosis [Basavannacharya 2010a]
- 0.024 mM for UDP-MurNAc-L-Ala-D-Glu (wild-type, pH 8.5, 37°C); Mycobacterium tuberculosis [Basavannacharya 2010a]
- 0.03 mM for UDP-N-acetylmuramoyl-L-alanyl-D-glutamate; Pseudomonas aeruginosa [Paradis-Bleau 2009]
- 0.035 mM for UDP-N-MurNAc-L-Ala-D-Glu; Escherichia coli [Mengin-Lecreulx 1982]
- 0.036 mM for meso-2,6-diaminoheptanedioate; Escherichia coli [Michaud 1990, Mengin-Lecreulx 1982]
- 0.04 mM for meso-2,6-diaminoheptanedioate; Escherichia coli [Mengin-Lecreulx 1994]
- 0.04 mM for UDP-N-acetylmuramoyl-L-Ala-D-Glu (pH 7.4, 37°C); Mycobacterium tuberculosis [Basavannacharya 2010b]
- 0.052 mM for meso-2,6-diaminoheptanedioate (mutant E220A, pH 8.5, 37°C); Mycobacterium tuberculosis [Basavannacharya 2010a]
- 0.06 mM for ATP (mutant N449D, pH 8.5, 37°C); Mycobacterium tuberculosis [Basavannacharya 2010a]
- 0.065 mM for meso-2,6-diaminoheptanedioate (DELTA1-24 (N-terminal deletion mutant), pH 8.5, 37°C); Mycobacterium tuberculosis [Basavannacharya 2010a]
- 0.069 mM for meso-diaminopimelic acid (pH 7.4, 37°C); Mycobacterium tuberculosis [Basavannacharya 2010b]
- 0.076 mM for UDP-N-MurNAc-L-Ala-D-Glu; Escherichia coli [Michaud 1990]
- 0.078 mM for meso-2,6-diaminoheptanedioate (wild-type, pH 8.5, 37°C); Mycobacterium tuberculosis [Basavannacharya 2010a]
- 0.097 mM for dihydrouridine-5'-diphosphate-MurNAc-L-Ala-D-Glu; Escherichia coli [Abo-Ghalia 1985]
- 0.1 mM for ATP (mutant D392A, pH 8.5, 37°C); Mycobacterium tuberculosis [Basavannacharya 2010a]
- 0.113 mM for meso-2,6-diaminoheptanedioate (mutant D392A, pH 8.5, 37°C); Mycobacterium tuberculosis [Basavannacharya 2010a]
- 0.123 mM for ATP (mutant E220A, pH 8.5, 37°C); Mycobacterium tuberculosis [Basavannacharya 2010a]
- 0.13 mM for meso-2,6-diaminoheptanedioate; Bacillus cereus [Mizuno 1971, Mizuno 1968]
- 0.14 mM for meso-diaminopimelic acid; Pseudomonas aeruginosa [Paradis-Bleau 2009]
- 0.148 mM for UDP-MurNAc-L-Ala-D-Glu (mutant E220A, pH 8.5, 37°C); Mycobacterium tuberculosis [Basavannacharya 2010a]
- 0.16 mM for ATP (pH 9.6, 37°C, recombinant His-tagged enzyme); Erysipelothrix rhusiopathiae [Patin 2016]
- 0.16 mM for UDP-N-acetyl-alpha-D-muramoyl-L-alanyl-D-glutamate (pH 9.6, 37°C, recombinant His-tagged enzyme); Erysipelothrix rhusiopathiae [Patin 2016]
- 0.21 mM for UDP-N-acetyl-alpha-D-muramoyl-L-seryl-D-glutamate (pH 9.6, 37°C, recombinant His-tagged enzyme); Erysipelothrix rhusiopathiae [Patin 2016]
- 0.225 mM for ATP; Pseudomonas aeruginosa [Paradis-Bleau 2009]
- 0.23 mM for UDP-N-acetyl-alpha-D-muramoyl-glycyl-D-glutamate (pH 9.6, 37°C, recombinant His-tagged enzyme); Erysipelothrix rhusiopathiae [Patin 2016]
- 0.32 mM for UDP-N-MurNAc-L-Ala-D-Glu; Bacillus cereus [Mizuno 1971, Mizuno 1968]
- 0.324 mM for meso-2,6-diaminoheptanedioate (mutant N449D, pH 8.5, 37°C); Mycobacterium tuberculosis [Basavannacharya 2010a]
- 0.34 mM for ATP; Bacillus cereus [Mizuno 1971, Mizuno 1968]
- 0.45 mM for UDP-N-acetylmuramoyl-L-alanyl-D-glutamate (at 68°C); Thermotoga maritima [Boniface 2006]
- 0.473 mM for meso-2,6-diaminoheptanedioate (mutant R451A, pH 8.5, 37°C); Mycobacterium tuberculosis [Basavannacharya 2010a]
- 0.62 mM for ATP; Escherichia coli [Michaud 1990]
- 1.5 mM for meso-lanthionine; Escherichia coli [Mengin-Lecreulx 1994]
- 1.7 mM for D-Lysine (at 68°C); Thermotoga maritima [Boniface 2006]
- 1.8 mM for L-alanine (pH 9.6, 37°C, recombinant His-tagged enzyme); Erysipelothrix rhusiopathiae [Patin 2016]
- 10 mM for D-allo-cystathionine; Escherichia coli [Mengin-Lecreulx 1994]
- 10 mM for meso-2,6-diaminoheptanedioate (pH 9.6, 37°C, recombinant mutant MurEEr(HDNR/DNPR)); Erysipelothrix rhusiopathiae [Patin 2016]
- 2.8 mM for L-lysine (at 68°C); Thermotoga maritima [Boniface 2006]
- 27 mM for L-ornithine (at 68°C); Thermotoga maritima [Boniface 2006]
- 3.6 mM for ATP (at 68°C); Thermotoga maritima [Boniface 2006]
- 3.9 mM for L-allo-cystathionine; Escherichia coli [Mengin-Lecreulx 1994]
- 4.8 mM for meso-diaminopimelic acid (at 68°C); Thermotoga maritima [Boniface 2006]
- 64 mM for L-alanine (pH 9.6, 37°C, recombinant mutant MurEEr(HDNR/DNPR)); Erysipelothrix rhusiopathiae [Patin 2016]
- 77 mM for meso-2,6-diaminoheptanedioate (pH 9.6, 37°C, recombinant His-tagged enzyme); Erysipelothrix rhusiopathiae [Patin 2016]

Enzyme: EC 6.3.2.13: UDP-N-acetylmuramoyl-L-alanyl-D-glutamate-2,6-diaminopimelate ligase.
Class: Ligases > Forming carbon-nitrogen bonds > Acid—amino-acid ligases (peptide synthases)
Synonyms: UDP-N-acetylmuramoyl-L-alanyl-D-glutamyl-meso-2,6-diaminopimelate synthetase, Synthetase, uridine diphospho-N-acetylmuramoylalanyl-D-glutamyl-meso-2,6-diaminopimelate, Uridine-diphosphate-N-acetylmuramyl-L-alanyl-D-glutamate:meso-2,6-diaminopimelate synthetase, UDPMurNAc-L-alanyl-D-glutamate:mDAP ligase (ADP-forming), mDAP ligase, Diaminopimelic-adding enzyme, Uridine diphosphate N-acetylmuramyl-L-alanyl-D-glutamate:meso-2,6-diaminopimelate ligase, MurE synthetase, Meso-diaminopimelate-adding enzyme, UDP-MurNAc-tripeptide synthetase, UDP-N-acetylmuramyl-tripeptide synthetase, UDP-N-acetylmuramyl tripeptide synthetase, MurE, amide ligase, Mur ligase, peptidoglycan MurE ligase, MurEEr
BRENDA pathways: peptidoglycan biosynthesis
KEGG pathways: Lysine biosynthesis; Peptidoglycan biosynthesis
MetaCyc pathways: UDP-N-acetylmuramoyl-pentapeptide biosynthesis I (meso-diaminopimelate containing); UDP-N-acetylmuramoyl-pentapeptide biosynthesis III (meso-diaminopimelate containing)
Protein:
- Escherichia coli, Bacillus cereus, Bacillus subtilis, Pseudomonas aeruginosa, Staphylococcus aureus, Thermotoga maritima, Mycobacterium tuberculosis [Abo-Ghalia 1985, Mizuno 1971, Mizuno 1968, Mengin-Lecreulx 1996, Banerjee 1988, le Roux 1992, Abo-Ghalia 1988, Mengin-Lecreulx 1994, Reusch 1982, Azzolina 2001, Dementin 2001, Ludovice 1998, Herve 2007, Boniface 2006, Humljan 2006, Paradis-Bleau 2009, Guzman 2011, Basavannacharya 2010a]
- 9602; Lysinibacillus sphaericus, Lysinibacillus sphaericus 9602 [Linnett 1974, Tipper 1976]
- K12; Escherichia coli [Mengin-Lecreulx 1982]
- overproduced from strain JM83(pHE5) and the very strong overproducing strain KM83(pMLD25); Escherichia coli [Michaud 1990]
- murE (E7FUC9); Erysipelothrix rhusiopathiae [Patin 2016]
- murE (O69557); Mycobacterium leprae [Shanmugam 2012]
- murE (P22188); Escherichia coli [Gordon 2001]
- murE (P9WJL3); Mycobacterium tuberculosis, Mycobacterium tuberculosis H37Rv [Basavannacharya 2010b]
- murE (P9WJL3) (gene murE or Rv2158c); Mycobacterium tuberculosis, Mycobacterium tuberculosis H37Rv [Munshi 2013]

References:
[Linnett 1974] Linnett, P.E.; Tipper, D.J. Cell wall polymers of Bacillus sphaericus: activities of enzymes involved in peptidoglycan precursor synthesis during sporulation (1974), J. Bacteriol., 120, 342-354.
[Abo-Ghalia 1985] Abo-Ghalia, M.; Michaud, C.; Blanot D.; van Heijenoort, J. Specificity of the uridine-diphosphate-N-acetylmuramyl-L-alanyl-D-glutamate:meso-2,6-diaminopimelate synthetase from Escherichia coli (1985), Eur. J. Biochem., 153, 81-87.
[Mizuno 1971] Mizuno, Y.; Ito, E. Diaminopimelic-adding enzyme (Bacillus cereus) (1971), Methods Enzymol., 17B, 150-154.
[Mizuno 1968] Mizuno, Y.; Ito, E. Purification and properties of uridine diphosphate N-acetylmuramyl-L-alanyl-D-glutamate:meso-2,6-diaminopimelate ligase (1968), J. Biol. Chem., 243, 2665-2672.
[Tipper 1976] Tipper, D.J.; Linnett, P.E. Distribution of peptidoglycan synthetase activities between sporangia and forespores in sporulating cells of Bacillus sphaericus (1976), J. Bacteriol., 126, 213-221.
[Mengin-Lecreulx 1996] Mengin-Lecreulx, D.; van Heijenoort, J.; Park, J.T. Identification of the mpl gene encoding UDP-N-acetylmuramate:L-alanyl-gamma-glutamyl-meso-diaminopimelate ligase in Escherichia coli and its role in recycling of cell wall peptidoglycan (1996), J. Bacteriol., 178, 5347-5352.
[Banerjee 1988] Banerjee, R.V.; Shane, B.; McGuire, J.J.; Coward, J.K. Dihydrofolate synthetase and folylpolyglutamate synthetase: direct evidence for intervention of acyl phosphate intermediates (1988), Biochemistry, 27, 9062-9070.
[le Roux 1992] le Roux, P.; Auger, G.; van Heijenoort, J.; Blanot, D. Synthesis of new peptide inhibitors of the meso-diaminopimelate-adding enzyme (1992), Eur. J. Med. Chem., 27, 899-907.
[Abo-Ghalia 1988] Abo-Ghalia, M.; Flegel, M.; Blanot, D.; van Heijenoort, J. Synthesis of inhibitors of the meso-diaminopimelate-adding enzyme from Escherichia coli (1988), Int. J. Pept. Protein Res., 32, 208-222.
[Mengin-Lecreulx 1994] Mengin-Lecreulx, D.; Blanot, D.; van Heijenoort, J. Replacement of diaminopimelic acid by cystathionine or lanthionine in the peptidoglycan of Escherichia coli (1994), J. Bacteriol., 176, 4321-4327.
[Michaud 1990] Michaud, C.; Mengin-Lecreulx, D.; van Heijenoort, J.; Blanot, D. Over-production, purification and properties of the uridine-diphosphate-N-acetylmuramoyl-L-alanyl-D-glutamate:meso-2,6-diaminopimelate ligase from Escherichia coli (1990), Eur. J. Biochem., 194, 853-861.
[Mengin-Lecreulx 1982] Mengin-Lecreulx, D.; Flouret, B.; Van Heijenoort, J. Cytoplasmic steps of peptidoglycan synthesis in Escherichia coli (1982), J. Bacteriol., 151, 1109-1117.
[Reusch 1982] Reusch, V.M.; Hale, S.G.; Hurly, B.J. Levels of cell wall enzymes in endospores and vegetative cells of Bacillus subtilis (1982), J. Bacteriol., 152, 1147-1153.
[Azzolina 2001] Azzolina, B.A.; Yuan, X.; Anderson, M.S.; El-Sherbeini, M. The cell wall and cell division gene cluster in the Mra operon of Pseudomonas aeruginosa: Cloning, production, and purification of active enzymes (2001), Protein Expr. Purif., 21, 393-400.
[Dementin 2001] Dementin, S.; Bouhss, A.; Auger, G.; Parquet, C.; Mengin-Lecreulx, D.; Dideberg, O.; van Heijenoort, J.; Blanot, D. Evidence of a functional requirement for a carbamoylated lysine residue in MurD, MurE and MurF synthetases as established by chemical rescue experiments (2001), Eur. J. Biochem., 268, 5800-5807.
[Gordon 2001] Gordon, E.; Flouret, B.; Chantalat, L.; van Heijenoort, J.; Mengin-Lecreulx, D.; Dideberg, O. Crystal structure of UDP-N-acetylmuramoyl-L-alanyl-D-glutamate:meso-diaminopimelate ligase from Escherichia coli (2001), J. Biol. Chem., 276, 10999-11006.
[Ludovice 1998] Ludovice, A.M.; Wu, S.W.; de Lencastre, H. Molecular cloning and DNA sequencing of the Staphylococcus aureus UDP-N-acetylmuramyl tripeptide synthetase (murE) gene, essential for the optimal expression of methicillin resistance (1998), Microb. Drug Resist., 4, 85-90.
[Herve 2007] Herve, M.; Boniface, A.; Gobec, S.; Bianot, D.; Mengin-Lecreulx, D. Biochemical characterization and physiological properties of Escherichia coli UDP-N-acetylmuramate:L-alanyl-gamma-D-glutamyl-meso-diaminopimelate ligase (2007), J. Bacteriol., 189, 3987-3995.
[Boniface 2006] Boniface, A.; Bouhss, A.; Mengin-Lecreulx, D.; Blanot, D. The MurE synthetase from Thermotoga maritima is endowed with an unusual D-lysine adding activity (2006), J. Biol. Chem., 281, 15680-15686.
[Humljan 2006] Humljan, J.; Kotnik, M.; Boniface, A.; Solmajer, T.; Urleb, U.; Blanot, D.; Gobec, S. A new approach towards peptidosulfonamides: synthesis of potential inhibitors of bacterial peptidoglycan biosynthesis enzymes MurD and MurE (2006), Tetrahedron, 62, 10980-10988.
[Paradis-Bleau 2009] Paradis-Bleau, C.; Lloyd, A.; Sanschagrin, F.; Maaroufi, H.; Clarke, T.; Blewett, A.; Dowson, C.; Roper, D.I.; Bugg, T.D.; Levesque, R.C. Pseudomonas aeruginosa MurE amide ligase: enzyme kinetics and peptide inhibitor (2009), Biochem. J., 421, 263-272.
[Guzman 2011] Guzman, J.D.; Wube, A.; Evangelopoulos, D.; Gupta, A.; Huefner, A.; Basavannacharya, C.; Rahman, M.M.; Thomaschitz, C.; Bauer, R.; McHugh, T.D.; Nobeli, I.; Prieto, J.M.; Gibbons, S.; Bucar, F.; Bhakta, S. Interaction of N-methyl-2-alkenyl-4-quinolones with ATP-dependent MurE ligase of Mycobacterium tuberculosis: antibacterial activity, molecular docking and inhibition kinetics (2011), J. Antimicrob. Chemother., 66, 1766-1772.
[Shanmugam 2012] Shanmugam, A.; Natarajan, J. Comparative modeling of UDP-N-acetylmuramoyl-glycyl-D-glutamate-2,6-diaminopimelate ligase from Mycobacterium leprae and analysis of its binding features through molecular docking studies (2012), J. Mol. Model., 18, 115-125.
[Basavannacharya 2010a] Basavannacharya, C.; Moody, P.R.; Munshi, T.; Cronin, N.; Keep, N.H.; Bhakta, S. Essential residues for the enzyme activity of ATP-dependent MurE ligase from Mycobacterium tuberculosis (2010), Protein Cell, 1, 1011-1022.
[Basavannacharya 2010b] Basavannacharya, C.; Robertson, G.; Munshi, T.; Keep, N.; Bhakta, S. ATP-dependent MurE ligase in Mycobacterium tuberculosis: Biochemical and structural characterisation (2010), Tuberculosis, 90, 16-24.
[Munshi 2013] Munshi, T.; Gupta, A.; Evangelopoulos, D.; Guzman, J.D.; Gibbons, S.; Keep, N.H.; Bhakta, S. Characterisation of ATP-dependent Mur ligases involved in the biogenesis of cell wall peptidoglycan in Mycobacterium tuberculosis (2013), PLoS ONE, 8, e60143.
[Patin 2016] Patin, D.; Turk, S.; Barreteau, H.; Mainardi, J.L.; Arthur, M.; Gobec, S.; Mengin-Lecreulx, D.; Blanot, D. Unusual substrate specificity of the peptidoglycan MurE ligase from Erysipelothrix rhusiopathiae (2016), Biochimie, 121, 209-218 .